Tricarboxylic acid cycle in Listeria monocytogenes serovar 1/2a (strain ATCC BAA-679 / EGD-e)

Class: Carbohydrate metabolism

Sub-pathway: (S)-malate from fumarate
Step 1 of 1: Fumarate hydratase class II, gene fumC (lmo2225), UniProt Q8Y551, EC 4.2.1.2
  (S)-malate = fumarate + H2O [RHEA:12460]
  Location: Cytoplasm
  Function: Involved in the TCA cycle. Catalyzes the stereospecific interconversion of fumarate to L-malate.
  Evidence for the pathway: by sequence model
